SynGO synapse annotation of Hnrnpa2b1
GO-CAM causal activity model. Organism: Rattus norvegicus.
Rationale: Fig. 1 shows dendritic localisation in the vicinity of PSD-95-positive post-synapses. Fig. 3 (and 4) shows an increase of hnRNP A2/B1 in the vicinity of PSD-95 upon chemical stimulation of neuronal activity (primary hippocampal neurons, DIV 14-15). Experimental description: Wistar rats

Annotated activities:
1. activity of Hnrnpa2b1 [cell fractionation, cell-based assay, immunodetection assay, qualitative western immunoblotting, wide-field fluorescence microscopy: PMID 25286195]
   occurs in: postsynaptic cytosol (part of glutamatergic synapse (part of hippocampal formation)) [PMID 25286195]

Gene products: Hnrnpa2b1